MNXR103608: RE2081

Reaction: acetyl-CoA (MNXM1104266) + carnosine (MNXM726951) = Acetylcarnosine (MNXM40087) + CoA (MNXM727276)
Mass and charge balanced.

The same reaction in each source database:
- BiGG RE2081C (RE2081): Coenzyme A + H+ + Acetylcarnosine = Acetyl-CoA + L-Carnosine
- VMH RE2081C: Acetyl-CoA + carnosine => h + Coenzyme A + acetylcarnosine
